rhodioloside
Homo sapiens, Comparative Toxicogenomics Database, MeSH C009172

Interactions in context:
- rhodioloside affects the reaction [ABCB1 protein results in increased transport of Digoxin] (PMID 24380838)
- rhodioloside inhibits the reaction [1-Methyl-4-phenylpyridinium results in increased expression of BAX protein] (PMID 28851138)
- sirtinol inhibits the reaction [rhodioloside inhibits the reaction [1-Methyl-4-phenylpyridinium results in increased expression of BAX protein]] (PMID 28851138)
- rhodioloside inhibits the reaction [1-Methyl-4-phenylpyridinium results in decreased expression of BCL2 protein] (PMID 28851138)
- sirtinol inhibits the reaction [rhodioloside inhibits the reaction [1-Methyl-4-phenylpyridinium results in decreased expression of BCL2 protein]] (PMID 28851138)
- rhodioloside inhibits the reaction [1-Methyl-4-phenylpyridinium results in increased activity of CASP3 protein] (PMID 28851138)
- sirtinol inhibits the reaction [rhodioloside inhibits the reaction [1-Methyl-4-phenylpyridinium results in increased activity of CASP3 protein]] (PMID 28851138)
- rhodioloside inhibits the reaction [1-Methyl-4-phenylpyridinium results in decreased expression of CYBB protein] (PMID 28851138)
- sirtinol inhibits the reaction [rhodioloside inhibits the reaction [1-Methyl-4-phenylpyridinium results in decreased expression of CYBB protein]] (PMID 28851138)
- rhodioloside inhibits the reaction [1-Methyl-4-phenylpyridinium results in decreased expression of and results in decreased activity of SIRT1 protein] (PMID 28851138)

Effects on cell and tissue processes:
- rhodioloside inhibits the reaction [1-Methyl-4-phenylpyridinium results in increased apoptotic process], in Neurons, Cell Line, Tumor (PMID 28851138)
- sirtinol inhibits the reaction [rhodioloside inhibits the reaction [1-Methyl-4-phenylpyridinium results in increased apoptotic process]], in Neurons, Cell Line, Tumor (PMID 28851138)
- rhodioloside inhibits the reaction [1-Methyl-4-phenylpyridinium results in decreased cell growth], in Neurons, Cell Line, Tumor (PMID 28851138)
- rhodioloside results in decreased cell growth, in Jurkat Cells (PMID 28189478)
- sirtinol inhibits the reaction [rhodioloside inhibits the reaction [1-Methyl-4-phenylpyridinium results in decreased cell growth]], in Neurons, Cell Line, Tumor (PMID 28851138)
- rhodioloside inhibits the reaction [1-Methyl-4-phenylpyridinium results in decreased glutathione biosynthetic process], in Neurons, Cell Line, Tumor (PMID 28851138)
- sirtinol inhibits the reaction [rhodioloside inhibits the reaction [1-Methyl-4-phenylpyridinium results in decreased glutathione biosynthetic process]], in Neurons, Cell Line, Tumor (PMID 28851138)
- rhodioloside inhibits the reaction [1-Methyl-4-phenylpyridinium results in increased reactive oxygen species biosynthetic process], in Neurons, Cell Line, Tumor (PMID 28851138)
- sirtinol inhibits the reaction [rhodioloside inhibits the reaction [1-Methyl-4-phenylpyridinium results in increased reactive oxygen species biosynthetic process]], in Neurons, Cell Line, Tumor (PMID 28851138)
- rhodioloside inhibits the reaction [1-Methyl-4-phenylpyridinium results in decreased superoxide dismutase activity], in Neurons, Cell Line, Tumor (PMID 28851138)
- sirtinol inhibits the reaction [rhodioloside inhibits the reaction [1-Methyl-4-phenylpyridinium results in decreased superoxide dismutase activity]], in Neurons, Cell Line, Tumor (PMID 28851138)
